Class I antiarrhythmic agent
KEGG drug group DG01652

## Class
* Cardiovascular agent
* DG01653  Antiarrhythmics

## Members
* Class Ia antiarrhythmic agent
* DG00192  Quinidine
* D08458  Quinidine (BAN)
* D00642  Quinidine gluconate (USP)  <US>
* D00643  Quinidine polygalacturonate
* D02272  Quinidine sulfate (USP); Quinidine sulfate hydrate (JP19)  <JP/US>
* D08459  Quinidine phenylethylbarbiturate
* DG00193  Procainamide
* D08421  Procainamide (INN)
* D00477  Procainamide hydrochloride (JP19/USP)  <JP/US>
* DG00194  Disopyramide
* D00303  Disopyramide (JP19/USAN/INN)  <JP>
* D00637  Disopyramide phosphate (JAN/USP)  <JP/US>
* DG00195  Sparteine
* D01041  Sparteine (INN)
* D02239  Sparteine sulfate (JAN/USAN)
* D00199  Ajmaline (JP19)
* D04774  Lorajmine hydrochloride (USAN)
* DG01791  Hydroquinidine
* D08048  Hydroquinidine (DCF)
* D08049  Hydroquinidine hydrochloride
* DG00209  Cibenzoline
* D03492  Cifenline (USAN); Cibenzoline (INN)
* D01455  Cifenline succinate (USAN); Cibenzoline succinate (JP19)  <JP>
* DG01381  Pirmenol
* D08394  Pirmenol (INN)
* D01785  Pirmenol hydrochloride hydrate (JAN)  <JP>
* D06517  Pirmenol hydrochloride (USAN)
* Class Ib antiarrhythmic agent
* DG00196  Lidocaine
* D00358  Lidocaine (JP19/USP/INN)  <JP/US>
* D02086  Lidocaine hydrochloride (JAN/USP)  <JP/US>
* D08127  Lidocaine hydrochloride monohydrate  <JP/US>
* DG00197  Mexiletine
* D08215  Mexiletine (INN)
* D00639  Mexiletine hydrochloride (JP19/USP)  <JP/US>
* DG00198  Tocainide
* D06172  Tocainide (USAN/INN)
* D02088  Tocainide hydrochloride (USP)
* DG00199  Aprindine
* D02969  Aprindine (USAN/INN)
* D01326  Aprindine hydrochloride (JP19/USAN)  <JP>
* Class Ic antiarrhythmic agent
* DG00200  Propafenone
* D08435  Propafenone (INN)
* D00640  Propafenone hydrochloride (JP19/USP)  <JP/US>
* DG00201  Flecainide
* D07962  Flecainide (INN)
* D00638  Flecainide acetate (JP19/USP)  <JP/US>
* DG00202  Lorcainide
* D08020  Lorcainide (INN)
* D04778  Lorcainide hydrochloride (USAN)
* DG00203  Encainide
* D07894  Encainide (INN)
* D03991  Encainide hydrochloride (USAN)
* D10503  Ethacizine
* DG01257  Pilsicainide
* D08377  Pilsicainide (INN)
* D01554  Pilsicainide hydrochloride hydrate (JP19)  <JP>
